Phytic Acid
Rattus norvegicus, Comparative Toxicogenomics Database, MeSH D010833

Phytic Acid results in decreased activity of protein:
- Xdh (PMID 14738912)

Interactions in context:
- [Phytic Acid co-treated with Inositol] inhibits the reaction [Streptozocin results in decreased activity of CAT protein] (PMID 28757134)
- Phytic Acid inhibits the reaction [Isoproterenol results in increased activity of CTSB protein] (PMID 25560919)
- Phytic Acid inhibits the reaction [Isoproterenol results in increased activity of CTSD protein] (PMID 25560919)
- [Phytic Acid co-treated with Inositol] inhibits the reaction [Streptozocin results in decreased activity of G6PD protein] (PMID 28757134)
- Phytic Acid inhibits the reaction [Isoproterenol results in increased activity of GLB1 protein] (PMID 25560919)
- Phytic Acid inhibits the reaction [Isoproterenol results in increased activity of GUSB protein] (PMID 25560919)
- [Resveratrol co-treated with Phytic Acid co-treated with ferulic acid co-treated with Quercetin] results in increased phosphorylation of MAPK1 protein (PMID 21203465)
- [Resveratrol co-treated with Phytic Acid co-treated with ferulic acid co-treated with Quercetin] results in increased phosphorylation of MAPK3 protein (PMID 21203465)
- [Resveratrol co-treated with Phytic Acid co-treated with ferulic acid co-treated with Quercetin] results in increased expression of MIR101A mRNA (PMID 21203465)
- [Resveratrol co-treated with Phytic Acid co-treated with ferulic acid co-treated with Quercetin] results in increased expression of MIR10A mRNA (PMID 21203465)
- [Resveratrol co-treated with Phytic Acid co-treated with ferulic acid co-treated with Quercetin] results in increased expression of MIR181C mRNA (PMID 21203465)
- [Resveratrol co-treated with Phytic Acid co-treated with ferulic acid co-treated with Quercetin] results in decreased expression of MIR20B mRNA (PMID 21203465)
- [Resveratrol co-treated with Phytic Acid co-treated with ferulic acid co-treated with Quercetin] results in increased expression of MIR21 mRNA (PMID 21203465)
- [Resveratrol co-treated with Phytic Acid co-treated with ferulic acid co-treated with Quercetin] results in increased expression of MIR214 mRNA (PMID 21203465)
- [Resveratrol co-treated with Phytic Acid co-treated with ferulic acid co-treated with Quercetin] results in increased expression of MIR25 mRNA (PMID 21203465)
- [Resveratrol co-treated with Phytic Acid co-treated with ferulic acid co-treated with Quercetin] results in decreased expression of MIR27B mRNA (PMID 21203465)
- [Resveratrol co-treated with Phytic Acid co-treated with ferulic acid co-treated with Quercetin] results in increased expression of MIR29C mRNA (PMID 21203465)
- [Resveratrol co-treated with Phytic Acid co-treated with ferulic acid co-treated with Quercetin] results in increased expression of MIR324 mRNA (PMID 21203465)
- [Resveratrol co-treated with Phytic Acid co-treated with ferulic acid co-treated with Quercetin] results in increased expression of MIR339 mRNA (PMID 21203465)
- [Resveratrol co-treated with Phytic Acid co-treated with ferulic acid co-treated with Quercetin] results in increased expression of MIR351 mRNA (PMID 21203465)
- [Resveratrol co-treated with Phytic Acid co-treated with ferulic acid co-treated with Quercetin] results in increased expression of MIR450A1 mRNA (PMID 21203465)
- [Resveratrol co-treated with Phytic Acid co-treated with ferulic acid co-treated with Quercetin] results in increased expression of MIR667 mRNA (PMID 21203465)
- [Resveratrol co-treated with Phytic Acid co-treated with ferulic acid co-treated with Quercetin] results in decreased expression of MIR687 mRNA (PMID 21203465)
- [Resveratrol co-treated with Phytic Acid co-treated with ferulic acid co-treated with Quercetin] results in increased expression of MIR760 mRNA (PMID 21203465)
- Phytic Acid inhibits the reaction [Isoproterenol results in increased activity of NAGLU protein] (PMID 25560919)
- Phytic Acid inhibits the reaction [Asbestos, Amosite results in increased expression of TP53 protein] (PMID 16357363)

Effects on cell and tissue processes:
- [Phytic Acid co-treated with Inositol] inhibits the reaction [Streptozocin results in increased alkaline phosphatase activity], in Serum (PMID 28757134)
- Phytic Acid inhibits the reaction [Isoproterenol results in increased beta-glucuronidase activity], in Heart, Serum (PMID 25560919)
- [Phytic Acid co-treated with Inositol] inhibits the reaction [Streptozocin results in increased cholesterol biosynthetic process], in Serum (PMID 28757134)
- [Phytic Acid co-treated with Inositol] inhibits the reaction [Streptozocin results in increased gluconeogenesis], in Blood (PMID 28757134)
- [Phytic Acid co-treated with Inositol] inhibits the reaction [Streptozocin results in decreased glutathione biosynthetic process], in Liver (PMID 28757134)
- Phytic Acid inhibits the reaction [[Xanthine co-treated with XDH protein co-treated with adenosine diphosphate-ferric chelate] results in increased membrane lipid catabolic process], in Microsomes, Liver (PMID 14738912)
- [Soot affects regulation of metabolic process] which results in increased abundance of Phytic Acid, in Serum (PMID 31437482)
- [Phytic Acid co-treated with Inositol] inhibits the reaction [Streptozocin results in decreased superoxide dismutase activity], in Liver (PMID 28757134)
- [Phytic Acid co-treated with Inositol] inhibits the reaction [Streptozocin results in increased triglyceride biosynthetic process], in Serum (PMID 28757134)
- [Phytic Acid co-treated with Inositol] inhibits the reaction [Streptozocin results in increased triglyceride biosynthetic process], in Liver (PMID 28757134)
